A biosynthetic gene cluster
Organism: Salmonella enterica subsp. enterica serovar Typhimurium str. 14028S (NCBI taxon 588858)
Biosynthetic class: NRPS, Type I
Locus: CP001363.1, positions 641502-661370. Evidence linking the locus to the compound: Knock-out studies [doi:10.1111/j.1365-2958.2007.06089.x]
Annotation: completeness partial, quality questionable.

Annotated genes
- entF (ACY87198.1): enterobactin synthase subunit F
- entC (ACY87205.1): isochorismate synthase
- entA (ACY87208.1): 2,3-dihydroxybenzoate-2,3-dehydrogenase
- entD (ACY87193.1): phosphopantetheinyltransferase component of enterobactin synthase multienzyme complex
- entE (ACY87206.1): enterobactin synthase subunit E
- entB (ACY87207.1): 2,3-dihydro-2,3-dihydroxybenzoate synthetase

Assembly line
Module  on entF (NRPS type1): condensation (Starter) - adenylation selecting serine - PCP. inactive

References: doi:10.1111/j.1365-2958.2007.06089.x

This cluster makes Salmochelin S1, Salmochelin S2, Salmochelin S4, Salmochelin SX (MIBiG BGC0003229).

Compounds
- Salmochelin S1: C26H30N2O16, 626.5200 Da; SMILES O=C(NC(COC(=O)C(CO)NC(=O)c1cccc(O)c1O)C(=O)O)c1cc(C2OC(CO)C(O)C(O)C2O)cc(O)c1O; bioactivity: siderophore (tested, not observed); structure evidence: Mass spectrometry [doi:10.1111/j.1365-2958.2007.06089.x]; database ids chebi:143775
- Salmochelin S2: C42H49N3O26, 1011.8400 Da; SMILES O=C(NC(COC(=O)C(COC(=O)C(CO)NC(=O)c1cccc(O)c1O)NC(=O)c1cc(C2OC(CO)C(O)C(O)C2O)cc(O)c1O)C(=O)O)c1cc(C2OC(CO)C(O)C(O)C2O)cc(O)c1O; bioactivity: siderophore (tested, not observed); structure evidence: Mass spectrometry [doi:10.1111/j.1365-2958.2007.06089.x]; database ids chebi:143022
- Salmochelin S4: C42H47N3O25, 993.8300 Da; SMILES O=C(N[C@H]1COC(=O)[C@@H](NC(=O)c2cc([C@@H]3O[C@H](CO)[C@@H](O)[C@H](O)[C@H]3O)cc(O)c2O)COC(=O)[C@@H](NC(=O)c2cc([C@@H]3O[C@H](CO)[C@@H](O)[C@H](O)[C@H]3O)cc(O)c2O)COC1=O)c1cccc(O)c1O; bioactivity: siderophore (tested, not observed); structure evidence: Mass spectrometry [doi:10.1111/j.1365-2958.2007.06089.x]; database ids chebi:142959
- Salmochelin SX: C16H21NO11, 403.3400 Da; SMILES O=C(NC(CO)C(=O)O)c1cc(C2OC(CO)C(O)C(O)C2O)cc(O)c1O; bioactivity: siderophore (tested, not observed); structure evidence: Mass spectrometry [doi:10.1111/j.1365-2958.2007.06089.x]; database ids chebi:143778